Tumor-derived extracellular vesicles as messengers of natural products in cancer treatment
Tumor-derived extracellular vesicles as messengers of natural products in cancer treatment. Yuanxin Xu, et al. Theranostics. 2022;12(4):1683-1714. PMC8825588, F2

The biological function and therapeutic potential of apoptotic bodies. A) Apoptotic bodies are secreted by budding directly through the cell membrane. Apoptosis leads to an increase in the influx of calcium ions (Ca2+), which triggers proteases, and these activated proteases mediate the destruction of the cytoskeleton. ADP-ribosylation factor-6 (ARF-6) initiates the signal cascade, and finally activates the rho-related protein kinase (ROCK) signaling pathway to trigger blistering, and finally release of apoptotic bodies. The initiation of apoptosis also activates apoptotic enzymes to mediate the shedding of apoptotic bodies. B) Chemotherapy or radiotherapy-exposed tumor cells may initiate apoptosis and trigger the release ABs. Adapted with permission from . Copyright Year 2018, frontiers in Immunology. C) Strategies for treatment with apoptotic bodies. Adapted with permission from . Copyright Year 2020, PORTLAND PRESS. D) Signal pathways affecting tumor cell apoptosis. Adapted with permission from . Copyright Year 2020, Springer Nature.

Automatic matches of the figure's words to Homo sapiens gene names (unchecked): PAK2, LIMK1, ARF6, APC, TF, MTOR, PTEN, BCL2, BID, BAX, FADD, ATR, CTLA4, XIAP, ATM, C2, MYC
